Pathway figure: Biosynthesis and Roles of Phospholipids in Mitochondrial Fusion, Division and Mitophagy
Paper: Biosynthesis and Roles of Phospholipids in Mitochondrial Fusion, Division and Mitophagy. Qiang Zhang, et al. Cell Mol Life Sci. ;71(19):3767-3778. PMC4162761, F1
Text mining of the figure suggests these Homo sapiens genes: PC, GPT2, GPAT2, CDS1, PGP

Caption: The major precursor PA is synthesized in the ER and mitochondrial outer membranes. The CDP-DAG pathway is located in the ER and mitochondrial inner membranes and produces a variety of phospholipids including PI, PS, PE, PC and CL. The ER-located Kennedy pathway generates PE and PC.
